Chilblains
KEGG disease H01643
Also called: Pernio
Category: Immune system disease; Skin disease

Chilblains, or pernio, is a localized inflammatory lesion of the skin resulting from an abnormal response to cold. It is characterized by persistent purple or purple-red nodules on acral skin, most commonly the feet. Chilblains occurs most commonly among young women between the ages of 15 and 30 years but may occur among older individuals or children. Treatment of chilblains is focused on keeping the affected area warm, and occasionally using vasodilator agents.

## Classification
Human diseases in ICD-11 classification > 22 Injury, poisoning or certain other consequences of external causes > Other or unspecified effects of external causes > NF03  Other effects of reduced temperature

## Cross-references
ICD-11: NF03.0
MeSH: D002647

## References
Simon TD et al. Pernio in pediatrics. Pediatrics 116:e472-5 (2005) doi:10.1542/peds.2004-2681
Al-Sudany NK. Treatment of primary perniosis with oral pentoxifylline (a double-blind placebo-controlled randomized therapeutic trial). Dermatol Ther 29:263-8 (2016) doi:10.1111/dth.12350
